protein bassoon
KEGG ortholog K27927
Symbol: BSN

## Functional classification
KEGG Orthology (KO) > Brite Hierarchies > Protein families: genetic information processing > Membrane trafficking
Membrane trafficking > Exocytosis > Calcium ion-dependent exocytosis > Others

## Genes in model organisms
Homo sapiens (human): BSN
Mus musculus (house mouse): Bsn
Rattus norvegicus (rat): Bsn
Danio rerio (zebrafish): bsna, bsnb

## References
Fejtova A et al. Dynein light chain regulates axonal trafficking and synaptic levels of Bassoon. J Cell Biol 185:341-55 (2009) doi:10.1083/jcb.200807155
